Source: MetaCyc pathway diagram

Processes:
1. UDP + a reduced thioredoxin => dUDP + an oxidized thioredoxin + H2O
   catalysed by: RDPR-I (NrdA, NrdB); ribonucleoside-diphosphate reductase (ribonucleoside-diphosphate reductase, small subunit R2, ribonucleoside-diphosphate reductase, large subunit R1, ribonucleoside-diphosphate reductase, small subunit R4); ribonucleoside-diphosphate reductase (AT3G23580, AT2G21790)
2. ATP + dUDP => ADP + dUTP
   catalysed by: AT4G09320; Ndk; nucleoside diphosphate kinase; nucleoside diphosphate kinase (NDK B, NDK A)
3. H2O + dUTP => dUMP + diphosphate + H+
   catalysed by: AT3G46940; mitochondrial deoxyuridine 5'-triphosphate nucleotidohydrolase; Dut (needs or is activated by Mg2+) (inhibited by 2'-deoxyuridine 5'-α,β-imido-diphosphate, dUMP); NudI; Dut (needs or is activated by Zn2+) (inhibited by EGTA, EDTA, o-phenanthroline)
4. dUMP + a 5,10-methylenetetrahydrofolate + NADPH + H+ => dTMP + a tetrahydrofolate + NADP+
   catalysed by: ThyX (needs or is activated by NADPH, FAD) (inhibited by F-dUMP); FDTS; ThyX; Thy1
5. ATP + dTMP => ADP + dTDP
   catalysed by: YJR057W; Tmk (needs or is activated by Mg2+) (inhibited by dTTP, dCTP, Na+, dUMP, ammonium, K+, ATP, 5-iodo-2'-dUMP); TMPK (needs or is activated by Mg2+) (inhibited by 3'-azido-3'-deoxythymidine 5'-phosphate); AT5G59440; thymidylate kinase
6. ATP + dTDP => ADP + dTTP
   catalysed by: Ndk; AT4G09320; nucleoside diphosphate kinase; Adk; nucleoside diphosphate kinase (NDK B, NDK A)
7. CTP + H2O => H+ + phosphate + CDP
   catalysed by: NTPase; aq_1292; nucleoside-triphosphatase [chloroplast inner membrane] (needs or is activated by Mg2+ [chloroplast inner membrane], Mn2+ [chloroplast inner membrane]) (inhibited by vanadate [chloroplast inner membrane], NaF [chloroplast inner membrane], ADP [chloroplast inner membrane], diphosphate [chloroplast inner membrane])
8. CDP + a reduced thioredoxin => an oxidized thioredoxin + H2O + dCDP
   catalysed by: ribonucleoside-diphosphate reductase (ribonucleoside-diphosphate reductase, small subunit R2, ribonucleoside-diphosphate reductase, large subunit R1, ribonucleoside-diphosphate reductase, small subunit R4); RDPR-I (NrdA, NrdB); NrdJ (needs or is activated by Mg2+, Ca2+, adenosylcobalamin, dATP); ribonucleoside-diphosphate reductase (AT3G23580, AT2G21790); ribonucleotide reductase (NrdA, NrdB) (needs or is activated by ATP, L-dithiothreitol, Mg2+) (inhibited by hydroxyurea, dATP)
9. dCDP + ATP => ADP + dCTP
   catalysed by: nucleoside diphosphate kinase (NDK B, NDK A); AT4G09320; nucleoside diphosphate kinase; Ndk; Adk

This is the pathway pyrimidine deoxyribonucleotides de novo biosynthesis III

Identifier: PWY-6545
